cldn7b (ZFIN:ZDB-GENE-001103-5)
Organism: Danio rerio
Type: Gene Ontology causal activity model

Annotated activities:
- cldn7b acts causally upstream of or within semicircular canal formation [PMID 28834538]
- cldn7b acts causally upstream of or within adherens junction organization [PMID 28834538]
- cldn7b acts causally upstream of or within epithelial cell-cell adhesion [PMID 28834538]
- cldn7b acts causally upstream of or within otolith development [PMID 28834538]
- cldn7b acts causally upstream of or within sensory perception of sound [PMID 28834538]